follicular lymphoma
Homo sapiens, PhosphoSitePlus disease-associated sites

Proteins with increased modification (2):
- CSNK2B (casein kinase 2 beta): S209-p increased; PMID 25788269
- CDC37 (cell division cycle 37, HSP90 cochaperone): S13-p increased; PMID 25788269
